Organism: Homo sapiens
Source: CORUM
Cell line: HeLa cells
Purification: coimmunoprecipitation
Reference: PMID 23825025

Subunits (6):
- AP5B1 (adaptor related protein complex 5 subunit beta 1): AP-5 complex subunit beta-1; 1 copies
- AP5M1 (adaptor related protein complex 5 subunit mu 1): AP-5 complex subunit mu-1; 1 copies
- AP5S1 (adaptor related protein complex 5 subunit sigma 1): AP-5 complex subunit sigma-1; 1 copies
- AP5Z1 (adaptor related protein complex 5 subunit zeta 1): AP-5 complex subunit zeta-1; 1 copies
- SPG11 (SPG11 vesicle trafficking associated, spatacsin): Spatacsin; 1 copies
- ZFYVE26 (zinc finger FYVE-type containing 26): Zinc finger FYVE domain-containing protein 26; 1 copies

Complex: AP5-SPG11-SPG15 complex
AP-5 complex (constisting of AP5Z1, AP5B1, AP5M1, and AP5S1) is a recently identified but evolutionarily ancient member oft he family of heterotetrameric adaptor proteins (AP complexes). It is associated with the two proteins SPG11 and SPG15. AP-5, SPG11, and SPG15 colocalize on a late endosomal/lysosomal compartment. Both SPG11 and SPG15 have predicted secondary structures containing alpha-solenoids related to those of clathrin heavy chain and COPI subunits. SPG11 also has an N-terminal, beta-propeller–like domain, which interacts in vitro with AP-5. It is proposed that AP-5, SPG15, and SPG11 form a coat-like complex, with AP-5 involved in protein sorting, SPG15 facilitating the docking of the coat onto membranes by interacting with PI3P via its FYVE domain, and SPG11 (possibly together with SPG15) forming a scaffold. The four AP-5 subunits can be coimmunoprecipitated with SPG11 andSPG15, both from cytosol and from detergent-extracted membranes, with a stoichiometry of 1:1:1:1:1:1.
Synonyms: AP5Z1-AP5B1- AP5M1-AP5S1-SPG11-SPG15 complex
Functions: lysosome; endosome; Golgi apparatus; protein targeting; intracellular protein transport; transport vesicle; AP-5 adaptor complex
Disease: SPG11 (ALS5) and SPG15 (ZFYVE26) are mutated in patients with hereditary spastic paraplegia (HSP).
